Organism: Homo sapiens
Source: DIANA-TarBase

Experimentally supported targets (72):
- PSD (pleckstrin and Sec7 domain containing)
- ZBTB34 (zinc finger and BTB domain containing 34)
- SMAD7 (SMAD family member 7)
- GRK3 (G protein-coupled receptor kinase 3)
- DAP (death associated protein)
- PALM2AKAP2 (PALM2 and AKAP2 fusion)
- VEGFA (vascular endothelial growth factor A)
- UQCC1 (ubiquinol-cytochrome c reductase complex assembly factor 1)
- CNST (consortin, connexin sorting protein)
- AHCTF1 (AT-hook containing transcription factor 1)
- CRY2 (cryptochrome circadian regulator 2)
- PDCD4 (programmed cell death 4)
- RBM5 (RNA binding motif protein 5)
- ARVCF (ARVCF delta catenin family member)
- NCOA3 (nuclear receptor coactivator 3)
- DHX9 (DExH-box helicase 9)
- TOPORS (TOP1 binding arginine/serine rich protein, E3 ubiquitin ligase)
- MBD3 (methyl-CpG binding domain protein 3)
- AGBL4 (AGBL carboxypeptidase 4)
- DDX3X (DEAD-box helicase 3 X-linked)
- ACIN1 (apoptotic chromatin condensation inducer 1)
- SLC25A12 (solute carrier family 25 member 12)
- TBC1D22A (TBC1 domain family member 22A)
- RPS4Y1 (ribosomal protein S4 Y-linked 1)
- WNT4 (Wnt family member 4)
- NEMP1 (nuclear envelope integral membrane protein 1)
- TIPARP (TCDD inducible poly(ADP-ribose) polymerase)
- PHF20L1 (PHD finger protein 20 like 1)
- TGM2 (transglutaminase 2)
- TPRG1L (tumor protein p63 regulated 1 like)
- SMC5 (structural maintenance of chromosomes 5)
- MAFB (MAF bZIP transcription factor B)
- ENDOD1 (endonuclease domain containing 1)
- HNRNPA1 (heterogeneous nuclear ribonucleoprotein A1)
- F10 (coagulation factor X)
- IFT54 (intraflagellar transport 54)
- PARG (poly(ADP-ribose) glycohydrolase)
- CCNT2 (cyclin T2)
- SYPL1 (synaptophysin like 1)
- KIF5A (kinesin family member 5A)
- TBL1X (transducin beta like 1 X-linked)
- SUPT16H (SPT16 homolog, facilitates chromatin remodeling subunit)
- GLIS3 (GLIS family zinc finger 3)
- H2BC10 (H2B clustered histone 10)
- TPM4 (tropomyosin 4)
- ETV3 (ETS variant transcription factor 3)
- EEF1A1 (eukaryotic translation elongation factor 1 alpha 1)
- GSK3B (glycogen synthase kinase 3 beta)
- SUCLG1 (succinate-CoA ligase GDP/ADP-forming subunit alpha)
- KLHL24 (kelch like family member 24)
- SOX11 (SRY-box transcription factor 11)
- SCAMP2 (secretory carrier membrane protein 2)
- EP300 (EP300 lysine acetyltransferase)
- PALM3 (paralemmin 3)
- VPS13B (vacuolar protein sorting 13 homolog B)
- SEC16B (SEC16 homolog B, endoplasmic reticulum export factor)
- SLC39A14 (solute carrier family 39 member 14)
- FAT1 (FAT atypical cadherin 1)
- KIF6 (kinesin family member 6)
- CELF1 (CUGBP Elav-like family member 1)
- RNF19A (ring finger protein 19A, RBR E3 ubiquitin protein ligase)
- PLRG1 (pleiotropic regulator 1)
- NFXL1 (nuclear transcription factor, X-box binding like 1)
- CCDC9B (coiled-coil domain containing 9B)
- ZNF746 (zinc finger protein 746)
- KMT2D (lysine methyltransferase 2D)
- SLK (STE20 like kinase)
- RNF169 (ring finger protein 169)
- BTG2 (BTG anti-proliferation factor 2)
- CREB3L2 (cAMP responsive element binding protein 3 like 2)
- GSN (gelsolin)
- PRR14L (proline rich 14 like)

microRNA: hsa-miR-339-5p
